Organism: Homo sapiens
Source: CollecTRI2
Regulator class: other regulator or complex
Content: signed links from curated resources and from text mining of abstracts (ExTRI2); counts in brackets are statements of an increase or a decrease

Activated targets (1):
- IL1B (interleukin 1 beta): TRRUST; PMID 9878621

Regulator: SUGP1 (SURP and G-patch domain containing 1)
